p22phox confers resistance to cisplatin, by blocking its entry into the nucleus.
p22phox confers resistance to cisplatin, by blocking its entry into the nucleus. Chih-Chang Hung, et al. Oncotarget. 2015 Feb;6(6):4110-4125. PMC4414176, F8

In OSCC cells, despite regular CDDP uptake into the cells, overexpression of p22phox possibly sequesters CDDP in the cytoplasm, resulting in diminished CDDP entry to and DNA adducts formation in the nucleus. The decreased DNA damage triggers attenuated apoptotic signaling that is further inhibited by p22phox-activating PI3K/Akt signaling pathway.

Candidate Homo sapiens genes, from OCR of the figure and alias matching: CASP7, PIK3R6, CASP10, CYBA, CASP12, CASP6, CASP4, CASP3, CASP5, PIK3CD, CASP14, CASP9, PIK3CA, AKT1, PIK3CG, PIK3R3, CASP2, PIK3R5, CASP8, PIK3R4, AKT2, AKT3, PIK3CB, CASP1
